Caption: Schematic representation of the tetrapyrrole biosynthesis pathway. Based on information from , , , and . The different metal chelatases are represented in bold and colored according to their sequence and/or structural similarity. The numbers correspond to the different steps of the common core of (bacterio)chlorophyll pathway. UroIII, the last common intermediate of all tetrapyrroles, can either be methylated by CysG (or CobA) to form precorrin-2 or suffer decarboxylation and oxidation to form Protoporphyrin IX via the O2-dependent route (HemE, HemF, HemY) or the O2-independent route (HemE, HemG, HemN). Precorrin-2 is the branching point for F430 (a Ni2+-containing tetrapyrrole), the cobalamin O2-dependent route, and Sirohydrochlorin. Iron can be inserted into Sirohydrochlorin by SirB or by multifunctional oxidases such as Met8p or CysG to form siroheme. Siroheme can be further modified to form heme d1 or heme, according to the alternative archaeal heme synthesis pathway. Protoporphyrin IX is the branch point to hemes and chlorophylls. Iron is inserted into protoporphyrin IX (classical pathway). (A) Specific (bacterio)chlorophyll steps: the incorporation of Mg2+ into protoporphyrin IX occurs by the action of (B)ChlHID complex (step 1), resulting in the formation of Mg-protoporphyrin. A methyl transferase (B)ChlM subsequently converts Mg-protoporphyrin into Mg-protoporphyrin IX monomethyl ester (step 2), which is the substrate for a cyclase reaction, involving water (B)ChlE (step 3) or molecular oxygen (AcsF, step 4). The cyclase forms divinyl protochlorophyllide a, an intermediate that contains a fifth ring (ring E), characteristic of all (bacterio)chlorophylls. The next reaction consists in the reduction of the 8-vinyl group by an 8-vinyl reductase, BciA (step 5) or BciB (step 6). Finally, the reduction of the IV pyrrole ring of protochlorophyllide to form chlorophyllide is performed by the action of the light-dependent LPOR (step 7) or the light-independent (DPOR) complex formed by (B)Chl LNB. (B) Alternative pathways for cobalamin synthesis. In the O2-independent cobalamin pathway, cobalt is inserted into Sirohydrochlorin to form the Co-Sirohydrochlorin intermediate, via one of the three homologous chelatases CibK, CibXS, or CibXL, homologs to the SirB chelatase and the HemH chelatase from the classical heme pathway. Co-Sirohydrochlorin is then sequential converted into Cob(II)yrinate a,c diamide by the action of 10 enzymes (Cbi LHFGDJETCA). In the O2-dependent pathway, CobI performs the methylation of precorrin-2 originating precorrin-3A that will be oxidized by one of the two O2-dependente enzymes (CobZ or CobG) originating precorrin-3B. A series of reactions involving cob JMFKLHB genes occur until hydrogenobyrinate a,c diamide is formed. At this stage, Co2+ ion is inserted into the ring by the CobNST (homologous to BChl HID chelatase from the (bacterio)chlorophyll pathway) forming Cob(II)yrinate a,c diamide, the merger point between the two cobalamin pathways.
Paper: Chlorophyll Biosynthesis Gene Evolution Indicates Photosystem Gene Duplication, Not Photosystem Merger, at the Origin of Oxygenic Photosynthesis. Filipa L. Sousa, et al. Genome Biol Evol. 2013;5(1):200-216. PMC3595025, F ig . 2.—
Pathway figure: Chlorophyll Biosynthesis Gene Evolution Indicates Photosystem Gene Duplication, Not Photosystem Merger, at the Origin of Oxygenic Photosynthesis
